A compound

[Properties]
  Formula: C16H22N4O9S
  Exact mass: 446.1107
  Mol weight: 446.43
  Sequence: 0 Aad  1 Cys  2 Val
  Type: NRP
  Organism: Nocardia lactamdurans
  Gene: pcbAB [UP:P27743]

[Reactions]
  this compound + S-Adenosyl-L-homocysteine <=> 7a-Hydroxy-O-carbamoyl-deacetylcephalosporin C + S-Adenosyl-L-methionine (R05303)

[Pathways]
  Penicillin and cephalosporin biosynthesis (map00311)
  Metabolic pathways (map01100)
  Biosynthesis of secondary metabolites (map01110)
  Cephalosporins - parenteral agents (map07012)

[Modules]
  Cephamycin C biosynthesis, aminoadipate + cycteine + valine => this compound (M00673)

[Classification]
  Compounds with biological roles > Antibiotics > beta-Lactams > Cephems
  Secondary metabolites in pathway maps [br08011.html] > Biosynthetic pathways and modules of secondary metabolites

The compound described above: Cephamycin C
KEGG compound C06566

[Cross-references]
  CAS: 38429-35-5
  PubChem: 8795
  ChEBI: 3543
  J-GLOBAL: J17.435A
